Some of the negative feedback mechanisms discussed at the meeting
Walking pathways at Heidelberg. Xosé R. Bustelo, et al. EMBO Rep. 2002 Nov;3(11):1023-1028. PMC1307592, F2

Schematic representation of some of the negative feedback mechanisms discussed at the meeting. The pathways and regulatory molecules responsible for the downmodulation of the pathway are shown in red.

Possible Homo sapiens genes, matched automatically to the figure's text: MAP2K4, MAP2K1, MAPK10, MAP2K2, SOS1, SOS2, MAPK9, MAPK8, GAB1, MAP3K1, CBL, GRB2, HRAS, NRAS, EGFR, PIK3CB, FGFRL1, KRAS, PIK3CA, PTPN11, MAP2K7, FGFR2, PIK3R3, PIK3R4, FGFR4, MAPK3, PIK3R6, PIK3CG, FGFR1, FGFR3, PIK3CD, MAPK1, PIK3R5
